Pathway: galactose metabolism
Organism: Streptococcus thermophilus

Class: Carbohydrate metabolism

Member: UDP-glucose 4-epimerase, gene galE, UniProt P21977, EC 5.1.3.2
  UDP-alpha-D-glucose = UDP-alpha-D-galactose [RHEA:22168]
  Cofactors: NAD(+)
Member: Galactokinase, gene galK, UniProt Q9ZB10, EC 2.7.1.6
  alpha-D-galactose + ATP = alpha-D-galactose 1-phosphate + ADP + H(+) [RHEA:13553]
  Location: Cytoplasm
  Evidence for the pathway: by sequence model
Member: Galactose-1-phosphate uridylyltransferase, gene galT, UniProt Q9ZB09, EC 2.7.7.12
  alpha-D-galactose 1-phosphate + UDP-alpha-D-glucose = alpha-D-glucose 1-phosphate + UDP-alpha-D-galactose [RHEA:13989]
  Location: Cytoplasm
Regulator: HTH-type transcriptional regulator GalR, gene galR, UniProt Q9ZB11
  Function: Repressor of the galactose operon. Binds galactose as an inducer (By similarity).
